A biochemical reaction

Equation
Methanesulfonic acid + NADH + H+ + Oxygen <=> Formaldehyde + NAD+ + Sulfite + H2O

Compounds
  H2O (C00001, H2O)
  NAD+ (C00003, C21H28N7O14P2)
  NADH (C00004, C21H29N7O14P2)
  Oxygen (C00007, O2)
  Formaldehyde (C00067, CH2O)
  H+ (C00080, H)
  Sulfite (C00094, H2SO3)
  Methanesulfonic acid (C11145, CH4SO3)

Substrate-product pairs
  NAD+ / NADH (RC00001)
  Formaldehyde / Methanesulfonic acid (RC02556)

Pathways
  Sulfur metabolism (map00920)
  Metabolic pathways (map01100)
  Microbial metabolism in diverse environments (map01120)

Name of this reaction: methanesulfonate,NADH:oxygen oxidoreductase
KEGG reaction R09513

Enzymes
  1.14.14.7 Transferred to (EC 1.14.13.111)

Orthologs
  toluene monooxygenase system ferredoxin subunit (tmoC, tbuB, K15762)
  toluene monooxygenase electron transfer component (tmoF, tbuC, K15765)
  methanesulfonate monooxygenase subunit alpha (msmA, K16968)
  methanesulfonate monooxygenase subunit beta (msmB, K16969)

Cross-references
  RHEA: 26080
